Testosterone
Pelophylax lessonae, Comparative Toxicogenomics Database, MeSH D013739

Effects on cell and tissue processes:
- [anandamide affects testosterone biosynthetic process] which results in decreased abundance of Testosterone, in Testis (PMID 26586207)
